Companion cells, shoot apex
Arabidopsis thaliana, GreenCells

Tissue: shoot apex

Published markers (2):
- PP2-A1 (phloem protein 2-A1): PP2-A1; https://doi.org/10.1016/j.devcel.2021.02.021
- SUC2 (sucrose-proton symporter 2): SUC2; https://doi.org/10.1016/j.devcel.2021.02.021
